Chorismate biosynthesis in Streptococcus pyogenes serotype M5 (strain Manfredo)

Class: Metabolic intermediate biosynthesis

Sub-pathway: chorismate from D-erythrose 4-phosphate and phosphoenolpyruvate
Step 2 of 7: 3-dehydroquinate synthase, gene aroB (SpyM50557), UniProt A2RDH0, EC 4.2.3.4
  7-phospho-2-dehydro-3-deoxy-D-arabino-heptonate = 3-dehydroquinate + phosphate [RHEA:21968]
  Cofactors: Co(2+), Zn(2+), NAD(+)
  Location: Cytoplasm
  Function: Catalyzes the conversion of 3-deoxy-D-arabino-heptulosonate 7-phosphate (DAHP) to dehydroquinate (DHQ).
  Evidence for the pathway: by sequence model
Step 3 of 7: 3-dehydroquinate dehydratase, gene aroD (SpyM51183), UniProt A2RF79, EC 4.2.1.10
  3-dehydroquinate = 3-dehydroshikimate + H2O [RHEA:21096]
  Evidence for the pathway: by sequence model
Step 5 of 7: Shikimate kinase, gene aroK (SpyM50759), UniProt A2RE14, EC 2.7.1.71
  shikimate + ATP = 3-phosphoshikimate + ADP + H(+) [RHEA:13121]
  Cofactors: Mg(2+)
  Location: Cytoplasm
  Evidence for the pathway: by sequence model
Step 6 of 7: 3-phosphoshikimate 1-carboxyvinyltransferase, gene aroA (SpyM50758), UniProt A2RE13, EC 2.5.1.19
  3-phosphoshikimate + phosphoenolpyruvate => 5-O-(1-carboxyvinyl)-3-phosphoshikimate + phosphate [RHEA:21256]
  Location: Cytoplasm
  Function: Catalyzes the transfer of the enolpyruvyl moiety of phosphoenolpyruvate (PEP) to the 5-hydroxyl of shikimate-3-phosphate (S3P) to produce enolpyruvyl shikimate-3-phosphate and inorganic phosphate.
  Evidence for the pathway: by sequence model
Step 7 of 7: Chorismate synthase, gene aroC (SpyM51182), UniProt A2RF78, EC 4.2.3.5
  5-O-(1-carboxyvinyl)-3-phosphoshikimate = chorismate + phosphate [RHEA:21020]
  Cofactors: FMNH2
  Evidence for the pathway: by sequence model
